MNXR115524: barrierpepsin

Reaction: 2 C-terminal proteinogenic amino-acid residue = WHWLQLKPGQPMY + H2O
Not balanced or not checked.
EC numbers: 3.4.23.35 (barrierpepsin)

The same reaction in each source database:
- MetaCyc 3.4.23.35-RXN: an alpha factor + H2O => 2 a peptide
